The SphH Hemolysin (SphH) Family (TC 1.C.67)
============================================

Transporter Classification Database family. Class 1: Channels/Pores; subclass 1.C: Pore-Forming Toxins (Proteins and Peptides).

The Leptospira interrogans hemolysin, SphH, also called sphingomyelinase C precursor, does not hydrolyze phospholipids or sphingomyelin although homologues do (Lee et al., 2002). Instead, it exhibits hemolysis activity on erythrocytes and forms pores in several mammalian cell types, accounting in part for its toxic activity (Lee et al., 2002). Morphological pore-like structures in the membranes of sheep erythrocytes could be seen by transmission electron microscopy (Lee et al., 2002).

SphH is 554 aas in length and exhibits a single hydrophobic TMS at its N-terminus, probably a cleavable leader sequence. Otherwise it is a hydrophilic protein. It is homologous to a variety of sphingomyelinases, phospholipases and β-hemolysins (β-toxins) from a wide range of Gram-negative and Gram-positive bacteria. Distant homologues are also present in eukaryotes.

The transport reaction catalyzed by pore-forming SphH is:

large and small molecules (in) molecules (out)